pldA, outer membrane phospholipase A (Escherichia coli K-12)

Lipid-related gene in the LIPID MAPS Proteome Database (LMP007646). Gene ID 948307. UniProt P0A921.

Synonyms: ECK3815; JW3794
Summary: PldA is the Phospholipase A1 precursor which is a member of EC 3.1.1.32. [More information is available at EcoCyc: EG10738].
Catalytic Activity: Phosphatidylcholine + H(2)O = 1- acylglycerophosphocholine + a carboxylate.
Catalytic Activity: Phosphatidylcholine + H(2)O = 2- acylglycerophosphocholine + a carboxylate.
Cofactor: Name=Ca(2+); Xref=ChEBI:CHEBI:29108; Evidence={ECO:0000269 PubMed:10537112}; Note=Binds 1 Ca(2+) ion per monomer. In the dimeric form the Ca(2+) is bound by different amino acids with binding of each Ca(2+) shared with ligands coming from each monomer (Arg-167 and Ser-172 from 1 monomer, Ser-126 of the other). The Ca(2+) ion may have a role in catalysis. {ECO:0000269 PubMed:10537112};
Enzyme Regulation: By membrane damage, for example, by phage- induced lysis or temperature shock. The protein is inactive in the monomeric form and active in the dimeric form; calcium is essential for dimer stability. {ECO:0000269 PubMed:10322034, ECO:0000269 PubMed:9013551}.
Function: Has broad substrate specificity including hydrolysis of phosphatidylcholine with phospholipase A2 (EC 3.1.1.4) and phospholipase A1 (EC 3.1.1.32) activities. Strong expression leads to outer membrane breakdown and cell death; is dormant in normal growing cells. Required for efficient secretion of bacteriocins.
Similarity: Belongs to the phospholipase A1 family. {ECO:0000305}.
Subcellular Location: Cell outer membrane {ECO:0000269 PubMed:6397463}; Multi-pass membrane protein {ECO:0000269 PubMed:6397463}. Note=One of the very few enzymes located there.
Subunit: Homodimer; dimerization is reversible, and the dimeric form is the active one. {ECO:0000269 PubMed:10322034, ECO:0000269 PubMed:10537112, ECO:0000269 PubMed:9013551}.
KEGG pathways: alpha-Linolenic acid metabolism; Arachidonic acid metabolism; Ether lipid metabolism; Glycerophospholipid metabolism; Metabolic pathways
BioCyc pathways: phospholipases
GO function: 1-acyl-2-lysophosphatidylserine acylhydrolase activity (IEA); calcium ion binding (IDA); phosphatidylcholine 1-acylhydrolase activity (TAS); phosphatidylserine 1-acylhydrolase activity (IEA); phospholipase A2 activity (TAS); protein homodimerization activity (IDA)
GO process: lipid catabolic process (IEA)
GO component: integral component of cell outer membrane (IDA); intrinsic component of cell outer membrane (IDA)
Domains: PLipase_A1